A drug

## Properties
Formula: C13H11F3N2O2
Exact mass: 284.0773
Mol weight: 284.23

## Efficacy
Antipsychotic, D-Amino acid oxidase inhibitor

## Targets
DAO

The drug described above: Luvadaxistat (USAN/INN)
KEGG drug D11981

## Classification
Target-based classification of drugs > Enzymes > Oxidoreductases (EC1) > Amine oxidases > DAO

## Comment
Treatment of schizophrenia

## Cross-references
CAS: 1425511-32-5
PubChem: 497620394
